NDUFAB1: pathway-derived functional interactions
Reactome functional interaction network. Organism: Homo sapiens.

- NDUFAB1 is acted on by [activation] COQ10A, COQ10B, DMAC1, DMAC2, LYRM2, NDUFAF8, PYURF.
- NDUFAB1 is acted on by [catalysis] LIPT2, MCAT.
- NDUFAB1 is functionally linked, without direction, to [same complex, shared input] ACAD9, COA1, ECSIT, MT-ND1, MT-ND2, MT-ND3, MT-ND4, MT-ND5, MT-ND6, NDUFA12, NDUFA9, NDUFAF1, NDUFAF2, NDUFAF3, NDUFAF4, NDUFAF5, NDUFAF6, NDUFAF7, NDUFB6, NDUFS1, NDUFS2, NDUFS3, NDUFS4, NDUFS5, NDUFS6, NDUFS7, NDUFS8, NDUFV1, NDUFV2, NDUFV3, TIMMDC1, TMEM126B, TMEM186.
- NDUFAB1 is functionally linked, without direction, to [same complex] NDUFA1, NDUFA10, NDUFA11, NDUFA13, NDUFA2, NDUFA3, NDUFA5, NDUFA6, NDUFA7, NDUFA8, NDUFB1, NDUFB10, NDUFB11, NDUFB2, NDUFB3, NDUFB4, NDUFB5, NDUFB7, NDUFB8, NDUFB9, NDUFC1, NDUFC2.
- NDUFAB1 is functionally linked, without direction, to [shared input] GCSH.